Automatic matches of the figure's words to Homo sapiens gene names (unchecked): AKR1C3, CYP17A1, SRD5A2, SRD5A1, ACE, HSD17B2, CYP11B1, CYP19A1, ABCC1, F10, REN, F2R, RORA, NR3C2, JAK1, CDC7, EDNRA, FABP4, ABCG2, RXRG, PER2, CSNK2A1, F2, PPARD, CDK2, CDC25A, TK1, RARG, PPARA, TYMS, JAK3, RXRA, NR3C1, KIF11, CXCR2, EGFR, PTPN11, KDR, PIK3CA, CFTR, CXCR1, BRD2, PIK3CB, PIK3CD, POR, ESR1, JAK2, PTPN6, CXCR3, TERT, PTPN1, STS, MTOR, COPD, GSK3B, CTSK, MAPT, POLB, ARG1, PRKCZ, MCL1, SYK, CHUK, CTSL, PTGS2, PTGES, BTK, APP, ACHE, MMP9, MYLK, CASP3, MMP1, ELANE, ADAM17, SRC, TLR9, BRAF, MMP3

Caption: PPI network analysis of TWP targets. (A) Global PPI network with MCODE-identified subnetworks: Subnetwork 1: Signaling pathways (score = 10.364). Subnetwork 2: Steroid hormone biosynthesis (score = 9.000). Subnetwork 3: Inflammation/apoptosis (score = 5.500). Node size reflects connectivity; edges indicate interactions. (B) Top 10 hub genes ranked by degree centrality (interconnected subnetwork)
Paper: Alkaloid-driven multi-target synergy of Tripterygium wilfordii polyglycosides overcomes cisplatin resistance in ovarian cancer by coordinated inhibition of PTPN11/EGFR/JAK signaling. Bing Lin, et al. Front Pharmacol. 2025;16(NA). PMC12575309, F3
Pathway figure: PPI network analysis of TWP targets
